gibberellin A12 + 4 reduced [2Fe-2S]-[ferredoxin] + 3 O2 + 5 H(+) = gibberellin A9 + 4 oxidized [2Fe-2S]-[ferredoxin] + CO2 + 4 H2O
Rhea reaction RHEA:14585

Participants:
- gibberellin A12 [gibberellin A12(2−)]: CHEBI:58627; formula C20H26O4, charge -2; SMILES C=C1C[C@]23C[C@H]1CC[C@H]2[C@]1(C)CCC[C@@](C)(C(=O)[O-])[C@H]1[C@@H]3C(=O)[O-]
- 4 x reduced [2Fe-2S]-[ferredoxin]: GENERIC:10001; reactive part [2Fe-2S](1+) (CHEBI:33738)
- 3 x O2 [dioxygen]: CHEBI:15379; formula O2, charge 0; SMILES O=O
- 5 x H(+) [hydron]: CHEBI:15378; formula H, charge 1; SMILES [H+]
- gibberellin A9 [gibberellin A9(1−)]: CHEBI:73255; formula C19H23O4, charge -1; SMILES C=C1C[C@]23C[C@H]1CC[C@H]2[C@@]12CCC[C@@](C)(C(=O)O1)[C@H]2[C@@H]3C(=O)[O-]
- CO2 [carbon dioxide]: CHEBI:16526; formula CO2, charge 0; SMILES O=C=O
- 4 x oxidized [2Fe-2S]-[ferredoxin]: GENERIC:10000; reactive part [2Fe-2S](2+) (CHEBI:33737)
- 4 x H2O [water]: CHEBI:15377; formula H2O, charge 0; SMILES O
Reaction SMILES (left to right): [H][C@@]12CC[C@@H]3C[C@]1(CC3=C)[C@@H](C(=O)[O-])[C@@]1([H])[C@@]2(C)CCC[C@@]1(C)C(=O)[O-].S1[Fe]S[Fe+]1.S1[Fe]S[Fe+]1.S1[Fe]S[Fe+]1.S1[Fe]S[Fe+]1.O=O.O=O.O=O.[H+].[H+].[H+].[H+].[H+]>>[H][C@]12CC[C@]3([H])[C@](CC1=C)(C2)[C@@H](C(=O)[O-])[C@@]1([H])[C@@]32CCC[C@@]1(C)C(=O)O2.S1[Fe+]S[Fe+]1.S1[Fe+]S[Fe+]1.S1[Fe+]S[Fe+]1.S1[Fe+]S[Fe+]1.O=C=O.[H]O[H].[H]O[H].[H]O[H].[H]O[H]
Status: approved, chemically balanced.
Comment: Multi-step reaction: RHEA:61556 + RHEA:61560 + RHEA:60788

Literature: PMID:27842068, PMID:29517843, PMID:29875256
